Organism: Homo sapiens
Source: PhosphoSitePlus regulatory sites

Modified sites with a known effect (2):
- S17 phosphorylation: SSSSGSDsDSEVDKK | function: molecular association, regulation; ubiquitination; phosphorylation | process: cell cycle regulation; cell growth, inhibited; RNA stability, inhibited | protein binding: TIF1B (disrupted) | other binding: RNA (disrupted) | note: inhibits RB phosphorylation; inhibits CCND1 mRNA stability, inhibits ubiquitination | PMID 38349334
- K68 ubiquitylation: DNMFQIGkMRYVSVR | domain PC4 | function: molecular association, regulation; phosphorylation | process: cell cycle regulation; cell growth, induced; RNA stability, induced | other binding: RNA (induced) | note: induces CCND1 mRNA binding and stability;  induces RB phosphorylation | PMID 38349334

Protein: SUB1 (SUB1 regulator of transcription)
Protein type: DNA-binding; Nuclear receptor co-regulator; Transcription, coactivator/corepressor
UniProt: P53999
